MNXR164092: reaction in the MetaNetX namespace

Reaction: orsellinoyl-[pks] (MNXM1563194) + H2O (WATER) = H(+) (MNXM1) + orsellinate (MNXM2411) + a holo acp domain within a [polyketide synthase] (MNXM3339)
Mass and charge balanced.
Compounds:
- orsellinoyl-[pks] (MNXM1563194; metacycM:orsellinoyl-PKS), C22H31N3O11PS*2, charge -1, SMILES [*]N[C@@H](COP(=O)([O-])OCC(C)(C)[C@@H](O)C(=O)NCCC(=O)NCCSC(=O)C1=C(O)C=C(O)C=C1C)C([*])=O
- H2O (WATER; mnx:WATER), H2O, charge 0, SMILES [H]O[H]
- H(+) (MNXM1; mnx:PROTON), H, charge 1, SMILES [H+]
- orsellinate (MNXM2411; chebi:16162), C8H7O4, charge -1, SMILES CC1=CC(O)=CC(O)=C1C(=O)[O-]
- a holo acp domain within a [polyketide synthase] (MNXM3339; metacycM:Polyketide-ACP-Proteins), C14H25N3O8PS*2, charge -1, SMILES [*]N[C@@H](COP(=O)([O-])OCC(C)(C)[C@@H](O)C(=O)NCCC(=O)NCCS)C([*])=O

The same reaction in each source database:
- MetaCyc RXN-18835: orsellinoyl-[pks] + H2O => orsellinate + a holo acp domain within a [polyketide synthase] + H+
